RDS3 (SGD:S000006298)
Organism: Saccharomyces cerevisiae S288C
Type: Gene Ontology causal activity model

Annotated activities:
- RDS3 acts in response to xenobiotic stimulus [mutant phenotype: PMID 11943786]
- RDS3 acts in spliceosomal complex assembly [mutant phenotype: PMID 14517302]
- RDS3 acts in mRNA splicing, via spliceosome [mutant phenotype: PMID 12871902]
- RDS3 has zinc ion binding [automatically integrated combinatorial: PMID 30358795]
Other statements:
- RDS3 (part of U2 snRNP) [direct assay: PMID 15565172]